PFN1 (profilin 1)
Signalling relations curated in SPIKE. Organism: Homo sapiens.

Member of: PFNs (family)
Upstream: DAAM1 activates (+) PFN1 by physical interaction [Sato 2006, PMID 17021034]
Interacts with: DLG5 (IP) [PMID 16169070]; UNC119 (IP) [PMID 16169070]; TLE1 (IP) [PMID 16169070]; ACTA1 (IP) [PMID 16189514]; ERG28 (IP) [PMID 16169070]; LRIF1 (Y2H) [PMID 16169070]; XPO6 (IP) [PMID 16189514]; YWHAZ [PMID 15161933]; VASP (IP) [PMID 16189514]; VCL (IP) [PMID 16189514]; FMNL1 (IP) [PMID 16189514]; CRMP1 (IP) [PMID 16169070]; ACTB (IP) [PMID 8413665, 10411937, 16189514]; RIF1 (Y2H) [PMID 17145710]